Classical Angiogenic Signaling Pathways and Novel Anti-Angiogenic Strategies for Colorectal Cancer
Classical Angiogenic Signaling Pathways and Novel Anti-Angiogenic Strategies for Colorectal Cancer. Mengyuan Cao, et al. Curr Issues Mol Biol. 2022 Oct;44(10):4447-4471. PMC9601273, F5

Regulation of angiogenesis via the Notch signaling pathway in CRC. Notch1 is a single transmembrane protein located on the cell surface that interacts with Dll4 and Jagged1 expressed on adjacent cells. As a result, γ-secretase is activated to split Notch to induce NICD into the nucleus. Then, VEGFR3 and HES-1 are upregulated and are involved in subsequent angiogenesis in CRC. As inhibitors of the Notch pathway, ABL001, berberine, and quercetin are considered potential therapeutic agents to inhibit angiogenesis in CRC.
